terminal O-glycans residues modification (via type 2 precursor disaccharide) (MetaCyc pathway; reactions matched in BKMS-react)

1. UDP-alpha-D-galactose + beta-D-galactosyl-(1->4)-beta-N-acetyl-D-glucosaminyl-R = UDP + alpha-D-galactosyl-(1->3)-beta-D-galactosyl-(1->4)-beta-N-acetylglucosaminyl-R
   enzyme: N-acetyllactosaminide 3-alpha-galactosyltransferase (EC 2.4.1.87) [Homo sapiens A3GALT2; Mus musculus A3galt2, Ggta1, Ggta1l1]
   note: natural substrates, generic, protein
   ids: KEGG R02791; MetaCyc 2.4.1.151-RXN; BRENDA BR44256
2. UDP-alpha-D-galactose + N-acetyl-beta-D-glucosaminylglycopeptide = UDP + beta-D-galactosyl-(1->4)-N-acetyl-beta-D-glucosaminylglycopeptide
   enzyme: beta-N-acetylglucosaminylglycopeptide beta-1,4-galactosyltransferase (EC 2.4.1.38) [Homo sapiens B4GALT1, B4GALT2, B4GALT3; Mus musculus B4galt1, B4galt2, B4galt3]; N-acetyllactosamine synthase (EC 2.4.1.90) [Homo sapiens B4GALT1, B4GALT2, B4GALT3, B4GALT4; Mus musculus B4galt1, B4galt2, B4galt3, B4galt4]
   note: natural substrates, generic, protein
   ids: KEGG R04495; MetaCyc 2.4.1.38-RXN; BRENDA BR47655
3. UDP-alpha-D-galactose + N-acetyl-beta-D-glucosaminyl-(1,3)-beta-D-galactosyl-(1,4)-N-acetyl-beta-D-glucosaminyl-R = i antigen + H+ + UDP
   enzyme: beta-N-acetylglucosaminylglycopeptide beta-1,4-galactosyltransferase (EC 2.4.1.38) [Homo sapiens B4GALT1, B4GALT2, B4GALT3; Mus musculus B4galt1, B4galt2, B4galt3]
   note: natural substrates, generic, protein
   ids: MetaCyc RXN-15276
4. UDP-alpha-D-galactose + beta-D-Gal-(1rarr4)-beta-D-GlcNAc-(1rarr3)-[beta-D-GlcNAc-(1rarr6)]-beta-D-Gal-(1rarr4)-beta-D-GlcNAc-R = I antigen + H+ + UDP
   enzyme: beta-N-acetylglucosaminylglycopeptide beta-1,4-galactosyltransferase (EC 2.4.1.38) [Homo sapiens B4GALT1, B4GALT2, B4GALT3; Mus musculus B4galt1, B4galt2, B4galt3]
   note: natural substrates, generic, protein
   ids: MetaCyc RXN-15278
5. UDP-N-acetyl-alpha-D-glucosamine + beta-D-galactosyl-(1->4)-N-acetyl-beta-D-glucosaminyl-R = UDP + N-acetyl-beta-D-glucosaminyl-(1->3)-beta-D-galactosyl-(1->4)-N-acetyl-beta-D-glucosaminyl-R
   enzyme: N-acetyllactosaminide beta-1,3-N-acetylglucosaminyltransferase (EC 2.4.1.149) [Homo sapiens B3GNT2, B3GNT3, B3GNT4, B3GNT8; Mus musculus B3GNT2, B3gnt3, B3gnt4, B3gnt8]
   note: natural substrates, generic, protein
   ids: KEGG R02789; MetaCyc 2.4.1.149-RXN; BRENDA BR47553,BS355406
6. UDP-N-acetyl-alpha-D-glucosamine + i antigen = beta-D-Gal-(1rarr4)-beta-D-GlcNAc-(1rarr3)-[beta-D-GlcNAc-(1rarr6)]-beta-D-Gal-(1rarr4)-beta-D-GlcNAc-R + UDP + H+
   enzyme: N-acetyllactosaminide beta-1,6-N-acetylglucosaminyltransferase (EC 2.4.1.150) [Homo sapiens GCNT2, GCNT3; Mus musculus Gcnt2, Gcnt3]
   note: natural substrates, generic, protein
   ids: MetaCyc 2.4.1.150-RXN
7. CMP-N-acetyl-beta-neuraminate + type 2 histo-blood group antigen precursor disaccharide = N-acetyl-alpha-neuraminyl-(2rarr3)-beta-D-galactosyl-(1rarr4)-N-acetyl-beta-D-glucosaminyl-R + CMP + H+
   enzyme: N-acetyllactosaminide alpha-2,3-sialyltransferase (EC 2.4.3.6) [Homo sapiens ST3GAL6, ST3GAL4, ST3GAL3; Mus musculus St3gal6, St3gal4, St3gal3]
   note: natural substrates, generic, protein
   ids: MetaCyc 2.4.99.6-RXN
8. CMP-N-acetyl-beta-neuraminate + type 2 histo-blood group antigen precursor disaccharide = N-acetyl-alpha-neuraminyl-(2rarr6)-beta-D-galactosyl-(1rarr4)-N-acetyl-beta-D-glucosaminyl-R + CMP + H+
   enzyme: beta-galactoside alpha-(2,6)-sialyltransferase (EC 2.4.3.1) [Homo sapiens ST6GAL1, ST6GAL2; Mus musculus St6gal1, St6gal2]
   note: natural substrates, generic, protein
   ids: MetaCyc RXN-15271
Gene names in square brackets are Swiss-Prot proteins with that EC number.